General metabolic pathways for Thermococcus paralvinellae
Hydrogen Production and Enzyme Activities in the Hyperthermophile Thermococcus paralvinellae Grown on Maltose, Tryptone, and Agricultural Waste. Sarah A. Hensley, et al. Front Microbiol. 2016;7:167. PMC4762990, F1

General metabolic pathways for Thermococcus paralvinellae. The enzymes are membrane-bound hydrogenases: Fd-dependent (Mbh), formate-dependent (Mfh), and CO-dependent (Mch); cytoplasmic hydrogenases: NADH-dependent (Sulf) and F420-dependent (Frh); NADH:Fd oxidoreductase (FNOR); membrane-bound ATP synthase (ATPase); glutamate dehydrogenase (GDH); alanine aminotransferase (AlaAT); general aminotransferases (AT); pyruvate:Fd oxidoreductase (POR); isovalerate:Fd oxidoreductase (VOR); indolepyruvate:Fd oxidoreductase (IOR); ADP-forming acetyl-CoA/acyl-CoA synthetase (ACS); aldehyde:Fd oxidoreductase (AOR); formaldehyde:Fd oxidoreductase (FOR); and alcohol dehydrogenase (ADH). Fd, electron carrier ferredoxin; F420, electron carrier coenzyme F420; §, modified Embden-Meyerhof pathway. The activities for most of the enzymes listed are shown in Table 4.
